Pathway figure: Proposed model of TRP47 effector function in E
Paper: Molecular and Cellular Pathobiology of Ehrlichia Infection: Targets for New Therapeutics and Immunomodulation Strategies. Jere W. McBride, et al. Expert Rev Mol Med. ;13:e3-e3. PMC3767467, Figure 4
Automatic matches of the figure's words to Homo sapiens gene names (unchecked): FYN, PCGF5, PTPN2

Caption: A proposed model of TRP47 effector function in E. chaffeensis infection of the macrophage based on defined molecular interactions study and previous reports (,,,,). Binding of E. chaffeensis to its receptor directly or indirectly activates FYN. Activated FYN tyrosine kinase phosphorylates and activates PLC-γ, which hydrolyzes membrane phospholipid PIP2 (phosphatidylinositol biphosphate), resulting in increased level of IP3 (inositol 1,4,5 triphosphate) and release of Ca2+ from intracellular stores, and Ca2+ influx. FYN may regulate the function of IP3 receptor by phosphorylation and promoting release of Ca2+ from the endoplasmic reticulum. FYN also phosphorylates caveolin-1 involved in ehrlichial entry. TRP47-PTPN2 interaction modulates cytokine signaling events by exerting negative feedback on the Jak/Stat pathway by dephosphorylation of Jaks and Stats involved in intravacuolar maintenance and survival of E. chaffeensis. TRP47-PCGF5 interaction modulates gene transcription associated with cell signaling and remodeling of cytoskeleton facilitating and supporting intracellular survival of E. chaffeensis. CAP1 promotes rapid actin dynamics in conjunction with ADF/cofilin and is required for cell morphology, migration, and endocytosis. Mitochondrial shuttling of CAP1 promotes actin- and coflin-dependent apoptosis, which may play important role in release of DC ehrlichiae from the monocyte (Reproduced with permission from the American Society for Microbiology, license 2541950462120).
